Syne3 (MGI:MGI:2442408)
GO-CAM causal activity model. Organism: Mus musculus.

Annotated activities:
- Syne3 has protein binding; input Sun3 [PMID 20711465]
Other statements:
- Syne3 (part of meiotic nuclear membrane microtubule tethering complex) [PMID 20711465]